MNXR168318: reaction in the MetaNetX namespace

Reaction: N-(hexanoyl)sphing-4-enine (MNXM1370614) + ATP (MNXM3) = N-hexanoylsphing-4-enine 1-phosphate (MNXM147203) + H(+) (MNXM1) + ADP (MNXM40333)
Mass and charge balanced.
Compounds:
- N-(hexanoyl)sphing-4-enine (MNXM1370614; chebi:63867), C24H47NO3, charge 0, SMILES CCCCCCCCCCCCC/C=C/[C@@H](O)[C@H](CO)NC(=O)CCCCC
- ATP (MNXM3; chebi:30616), C10H12N5O13P3, charge -4, SMILES NC1=NC=NC2=C1N=CN2[C@@H]1O[C@H](COP(=O)([O-])OP(=O)([O-])OP(=O)([O-])[O-])[C@@H](O)[C@H]1O
- N-hexanoylsphing-4-enine 1-phosphate (MNXM147203; chebi:82959), C24H46NO6P, charge -2, SMILES CCCCCCCCCCCCC/C=C/[C@@H](O)[C@H](COP(=O)([O-])[O-])NC(=O)CCCCC
- H(+) (MNXM1; mnx:PROTON), H, charge 1, SMILES [H+]
- ADP (MNXM40333; chebi:456216), C10H12N5O10P2, charge -3, SMILES NC1=NC=NC2=C1N=CN2[C@@H]1O[C@H](COP(=O)([O-])OP(=O)([O-])[O-])[C@@H](O)[C@H]1O

The same reaction in each source database:
- Rhea 43312: N-(hexanoyl)sphing-4-enine + ATP = N-hexanoylsphing-4-enine 1-phosphate + ADP + H(+)
